# CCND1 amplification
KEGG variant 595v1, Homo sapiens
Type: 
Gene: CCND1  cyclin D1

Variations
- amplification; ClinVar: 441904; dbVar: nsv2770252

Networks
- Cell cycle (cancer) (nt06230)
- Breast cancer (nt06270)

Diseases
- Breast cancer (H00031)

References
- Elsheikh S et al. CCND1 amplification and cyclin D1 expression in breast cancer and their relation with proteomic subgroups and patient outcome. Breast Cancer Res Treat 109:325-35 (2008) doi:10.1007/s10549-007-9659-8
- Roy PG et al. High CCND1 amplification identifies a group of poor prognosis women with estrogen receptor positive breast cancer. Int J Cancer 127:355-60 (2010) doi:10.1002/ijc.25034
